Scheme of the study design and workflow for transcriptomic and metabolomic analyses
Temporal analysis of doxorubicin-induced cardiac toxicity and hypertrophy. Yu-Te Lin, et al. NPJ Syst Biol Appl. 2025;11(NA). PMC12219892, F2

a RNA sequencing. The raw sequencing data from AC16 cells and publicly available datasets were aligned to the human reference genome. The public datasets included samples from normal tissues or cells treated with DOX. We then used the gene counts to perform RNA-seq analysis and metabolic model simulation. b RNA-seq analysis. We used the gene expression data to identify DEGs and subsequently performed functional and pathway analyses to identify the DOX-affected pathways. c GEM reconstruction and simulation. By integrating the RNA-seq data and a human metabolic model, we obtained a sample-specific GEM for each sample. These models were used to simulate metabolic fluxes and gene knockout effects, suggesting the occurrence of DOX-induced metabolic alterations between the groups. The figure was created using BioRender.com

Possible Homo sapiens genes, matched automatically to the figure's text: INHBA, SET, GEM
